FAD biosynthesis in Methanohalophilus mahii (strain ATCC 35705 / DSM 5219 / SLP)

Class: Cofactor biosynthesis

Sub-pathway: FAD from FMN
Step 1 of 1: FAD synthase, gene ribL (Mmah_1121), UniProt D5EBS7, EC 2.7.7.2
  FMN + ATP + H(+) = FAD + diphosphate [RHEA:17237]
  Cofactors: a divalent metal cation
  Function: Catalyzes the transfer of the AMP portion of ATP to flavin mononucleotide (FMN) to produce flavin adenine dinucleotide (FAD) coenzyme.
  Evidence for the pathway: by sequence model
